iEC1356_Bl21DE3: Threonine and Lysine Metabolism
Organism: Escherichia coli BL21(DE3)
19 reactions and 20 genes.
The model file names no subsystems; reactions are grouped by the subsystem or pathway that their identifiers have in BiGG, VMH, KEGG or MetaCyc, so a group may be only a fragment of its pathway.

1. Aspartate kinase, EC 2.7.2.4
   L-Aspartate + ATP <=> 4-Phospho-L-aspartate + ADP  (cytosol)
   Genes: ECD_RS00010 or metL or ECD_RS20485

2. Aspartate-semialdehyde dehydrogenase, EC 1.2.1.11
   L-Aspartate 4-semialdehyde + Nicotinamide adenine dinucleotide phosphate + Phosphate <=> 4-Phospho-L-aspartate + H+ + Nicotinamide adenine dinucleotide phosphate - reduced  (cytosol)
   Genes: ECD_RS17140

3. L-allo-threonine dehydrogenase, EC 1.1.1.381
   L-Allo-threonine + Nicotinamide adenine dinucleotide phosphate <=> L-2-Amino-3-oxobutanoate + H+ + Nicotinamide adenine dinucleotide phosphate - reduced  (cytosol)
   Genes: ECD_RS07960

4. L-2-amino-3-oxobutanoate decarboxylation (spontaneous), EC 1.1.1.381
   L-2-Amino-3-oxobutanoate + H+ => Aminoacetone + CO2  (cytosol)
   Genes: none (spontaneous)

5. Aminopropanol dehydrogenase reversible, EC 2.3.1.37, 1.1.1.75
   Aminoacetone + H+ + Nicotinamide adenine dinucleotide - reduced <=> 1-Aminopropan-2-ol + Nicotinamide adenine dinucleotide  (cytosol)
   Genes: gldA

6. Homoserine dehydrogenase (NADPH), EC 1.1.1.3
   L-Homoserine + Nicotinamide adenine dinucleotide phosphate <=> L-Aspartate 4-semialdehyde + H+ + Nicotinamide adenine dinucleotide phosphate - reduced  (cytosol)
   Genes: metL or ECD_RS00010

7. Dihydrodipicolinate synthase
   L-Aspartate 4-semialdehyde + Pyruvate => 2,3-Dihydrodipicolinate + 2 H2O + H+  (cytosol)
   Genes: ECD_RS12320

8. Dihydrodipicolinate reductase (NADPH), EC 1.3.1.26
   2,3-Dihydrodipicolinate + H+ + Nicotinamide adenine dinucleotide phosphate - reduced => Nicotinamide adenine dinucleotide phosphate + 2,3,4,5-Tetrahydrodipicolinate  (cytosol)
   Genes: ECD_RS00170

9. Tetrahydrodipicolinate succinylase, EC 2.3.1.117
   H2O + Succinyl-CoA + 2,3,4,5-Tetrahydrodipicolinate => Coenzyme A + N-Succinyl-2-L-amino-6-oxoheptanedioate  (cytosol)
   Genes: ECD_RS00855

10. Succinyldiaminopimelate transaminase, EC 2.6.1.17
   2-Oxoglutarate + N-Succinyl-LL-2,6-diaminoheptanedioate <=> L-Glutamate + N-Succinyl-2-L-amino-6-oxoheptanedioate  (cytosol)
   Genes: ECD_RS16755

11. Homoserine kinase, EC 2.7.1.39
   ATP + L-Homoserine => ADP + H+ + O-Phospho-L-homoserine  (cytosol)
   Genes: ECD_RS00015

12. Threonine synthase, EC 4.2.3.1
   H2O + O-Phospho-L-homoserine => Phosphate + L-Threonine  (cytosol)
   Genes: ECD_RS00020

13. Threonine aldolase, EC 4.1.2.5, 4.1.2.48
   L-Threonine => Acetaldehyde + Glycine  (cytosol)
   Genes: ECD_RS12700 or ECD_RS04650

14. Phospho-L-threonine phosphatase (periplasmic), EC 3.1.3
   H2O + L-Threonine O-3-phosphate => Phosphate + L-Threonine  (periplasm)
   Genes: ECD_RS20670

15. L-allo-Threonine Aldolase
   L-Allo-threonine => Acetaldehyde + Glycine  (cytosol)
   Genes: ECD_RS12700 or ECD_RS04650

16. Succinyl-diaminopimelate desuccinylase, EC 3.5.1.18
   H2O + N-Succinyl-LL-2,6-diaminoheptanedioate => LL-2,6-Diaminoheptanedioate + Succinate  (cytosol)
   Genes: ECD_RS12280

17. Diaminopimelate epimerase, EC 5.1.1.7
   LL-2,6-Diaminoheptanedioate <=> Meso-2,6-Diaminoheptanedioate  (cytosol)
   Genes: ECD_RS19275

18. Diaminopimelate decarboxylase, EC 4.1.1.20
   Meso-2,6-Diaminoheptanedioate + H+ => CO2 + L-Lysine  (cytosol)
   Genes: ECD_RS14025

19. Lysine decarboxylase, EC 4.1.1.18
   H+ + L-Lysine => 1,5-Diaminopentane + CO2  (cytosol)
   Genes: ECD_RS00955 or ECD_RS21075